mbtps2 (ZFIN:ZDB-GENE-030131-6598)
Organism: Danio rerio
Type: Gene Ontology causal activity model

Annotated activities:
- mbtps2 acts causally upstream of or within cartilage development [mutant phenotype: PMID 14612568]
- mbtps2 acts causally upstream of or within lipid metabolic process [mutant phenotype: PMID 14612568]